allyl isothiocyanate
Drosophila melanogaster, Comparative Toxicogenomics Database, MeSH C004471

Allyl isothiocyanate results in increased activity of protein:
- TrpA1 (PMID 20797863)
